# IMP3
Type: protein
Organism: Homo sapiens
Identifier: Q9NV31
Protein name: U3 small nucleolar ribonucleoprotein protein IMP3

Curated causal relations that act on it:
- MPHOSPH10 (U3 small nucleolar ribonucleoprotein protein MPP10) up-regulates the activity of IMP3 by binding.
  Evidence (PMID 28813493; in vitro): Mpp10 represents a platform for the interaction of multiple factors within the 90S pre-ribosome. In eukaryotes, ribosome assembly is a highly complex process that involves more than 200 assembly factors that ensure the folding, modification and processing of the different rRNA species as well as the timely association of ribosomal proteins. One of these factors, Mpp10 associates with Imp3 and Imp4 to form a complex that is essential for the normal production of the 18S rRNA.